Stefan2008 - calmodulin allostery (BioModels BIOMD0000000183) (part 1 of 3)

Organism: Mammalia
Publication: PMID 18669651
Annotated as: KEGG ko04720, Reactome REACT_9053.2, GO:0005516, GO:0004683, GO:0004722, GO:0031915, GO:0005513

Stefan2008 - calmodulin allostery
An allosteric model for calmodulin activation, in which binding to calcium facilitates the transition between a low-affinity [tense (T)] and a high-affinity [relaxed (R)] state.
This model is described in the article:
An allosteric model of calmodulin explains differential activation of PP2B and CaMKII.
Stefan MI, Edelstein SJ, Le Novère N
Proc. Natl. Acad. Sci. U.S.A. 2008 Aug; 105(31): 10768-10773
Abstract:
Calmodulin plays a vital role in mediating bidirectional synaptic plasticity by activating either calcium/calmodulin-dependent protein kinase II (CaMKII) or protein phosphatase 2B (PP2B) at different calcium concentrations. We propose an allosteric model for calmodulin activation, in which binding to calcium facilitates the transition between a low-affinity [tense (T)] and a high-affinity [relaxed (R)] state. The four calcium-binding sites are assumed to be nonidentical. The model is consistent with previously reported experimental data for calcium binding to calmodulin. It also accounts for known properties of calmodulin that have been difficult to model so far, including the activity of nonsaturated forms of calmodulin (we predict the existence of open conformations in the absence of calcium), an increase in calcium affinity once calmodulin is bound to a target, and the differential activation of CaMKII and PP2B depending on calcium concentration.

Compartments: Spine (size 1e-15) GO:0043197

Species
- camR: symbol species_0; initial 9.7e-12; KEGG C00391; UniProt P62158 CALM1
- ca: symbol species_1; initial 1e-05; CHEBI:29108; KEGG C00076
- camR_ca1_A: symbol species_2; initial 0; CHEBI:29108; KEGG C00391
- camR_ca1_B: symbol species_3; initial 0; CHEBI:29108; KEGG C00391
- camR_ca1_C: symbol species_4; initial 0; CHEBI:29108; KEGG C00391
- camR_ca1_D: symbol species_5; initial 0; CHEBI:29108; KEGG C00391
- camR_ca2_AB: symbol species_6; initial 0; CHEBI:29108; KEGG C00391
- camR_ca2_AC: symbol species_7; initial 0; CHEBI:29108; KEGG C00391
- camR_ca2_AD: symbol species_8; initial 0; CHEBI:29108; KEGG C00391
- camR_ca2_BC: symbol species_9; initial 0; CHEBI:29108; KEGG C00391
- camR_ca2_BD: symbol species_10; initial 0; CHEBI:29108; KEGG C00391
- camR_ca2_CD: symbol species_11; initial 0; CHEBI:29108; KEGG C00391
- camR_ca3_ABC: symbol species_12; initial 0; CHEBI:29108; KEGG C00391
- camR_ca3_ABD: symbol species_13; initial 0; CHEBI:29108; KEGG C00391
- camR_ca3_ACD: symbol species_14; initial 0; CHEBI:29108; KEGG C00391
- camR_ca3_BCD: symbol species_15; initial 0; CHEBI:29108; KEGG C00391
- camR_ca4_ABCD: symbol species_16; initial 0; Reactome REACT_3178; CHEBI:29108; KEGG C00391
- camT: symbol species_17; initial 2e-07; UniProt P62158 CALM1; KEGG C00391
- camT_ca1_A: symbol species_18; initial 0; CHEBI:29108; KEGG C00391
- camT_ca1_B: symbol species_19; initial 0; CHEBI:29108; KEGG C00391
- camT_ca1_C: symbol species_20; initial 0; CHEBI:29108; KEGG C00391
- camT_ca1_D: symbol species_21; initial 0; CHEBI:29108; KEGG C00391
- camT_ca2_AB: symbol species_22; initial 0; CHEBI:29108; KEGG C00391
- camT_ca2_AC: symbol species_23; initial 0; CHEBI:29108; KEGG C00391
- camT_ca2_AD: symbol species_24; initial 0; CHEBI:29108; KEGG C00391
- camT_ca2_BC: symbol species_25; initial 0; CHEBI:29108; KEGG C00391
- camT_ca2_BD: symbol species_26; initial 0; CHEBI:29108; KEGG C00391
- camT_ca2_CD: symbol species_27; initial 0; CHEBI:29108; KEGG C00391
- camT_ca3_ABC: symbol species_28; initial 0; CHEBI:29108; KEGG C00391
- camT_ca3_ABD: symbol species_29; initial 0; CHEBI:29108; KEGG C00391
- camT_ca3_ACD: symbol species_30; initial 0; CHEBI:29108; KEGG C00391
- camT_ca3_BCD: symbol species_31; initial 0; CHEBI:29108; KEGG C00391
- camT_ca4_ABCD: symbol species_32; initial 0; CHEBI:29108; KEGG C00391
- CaMKII: symbol species_33; initial 7e-05; GO:0004683; UniProt Q9UQM7 CAMK2A; InterPro IPR015742; GO:0005954
- camR_CaMKII: symbol species_34; initial 0; UniProt Q9UQM7 CAMK2A; KEGG C00391
- camR_ca1_A_CaMKII: symbol species_35; initial 0; CHEBI:29108; UniProt Q9UQM7 CAMK2A; KEGG C00391
- camR_ca1_B_CaMKII: symbol species_36; initial 0; CHEBI:29108; UniProt Q9UQM7 CAMK2A; KEGG C00391
- camR_ca1_C_CaMKII: symbol species_37; initial 0; CHEBI:29108; UniProt Q9UQM7 CAMK2A; KEGG C00391
- camR_ca1_D_CaMKII: symbol species_38; initial 0; CHEBI:29108; UniProt Q9UQM7 CAMK2A; KEGG C00391
- camR_ca2_AB_CaMKII: symbol species_39; initial 0; CHEBI:29108; UniProt Q9UQM7 CAMK2A; KEGG C00391
- camR_ca2_AC_CaMKII: symbol species_40; initial 0; CHEBI:29108; UniProt Q9UQM7 CAMK2A; KEGG C00391
- camR_ca2_AD_CaMKII: symbol species_41; initial 0; CHEBI:29108; UniProt Q9UQM7 CAMK2A; KEGG C00391
- camR_ca2_BC_CaMKII: symbol species_42; initial 0; CHEBI:29108; UniProt Q9UQM7 CAMK2A; KEGG C00391
- camR_ca2_BD_CaMKII: symbol species_43; initial 0; CHEBI:29108; UniProt Q9UQM7 CAMK2A; KEGG C00391
- camR_ca2_CD_CaMKII: symbol species_44; initial 0; CHEBI:29108; UniProt Q9UQM7 CAMK2A; KEGG C00391
- camR_ca3_ABC_CaMKII: symbol species_45; initial 0; CHEBI:29108; UniProt Q9UQM7 CAMK2A; KEGG C00391
- camR_ca3_ABD_CaMKII: symbol species_46; initial 0; CHEBI:29108; UniProt Q9UQM7 CAMK2A; KEGG C00391
- camR_ca3_ACD_CaMKII: symbol species_47; initial 0; CHEBI:29108; UniProt Q9UQM7 CAMK2A; KEGG C00391
- camR_ca3_BCD_CaMKII: symbol species_48; initial 0; CHEBI:29108; UniProt Q9UQM7 CAMK2A; KEGG C00391
- camR_ca4_ABCD_CaMKII: symbol species_49; initial 0; Reactome REACT_3178; CHEBI:29108; UniProt Q9UQM7 CAMK2A; KEGG C00391
- PP2B: symbol species_50; initial 1.6e-06; GO:0033192; Reactome REACT_4613; GO:0005955; UniProt Q08209 PPP3CA; UniProt P16298 PPP3CB; UniProt P48454 PPP3CC
- camR_PP2B: symbol species_51; initial 0; KEGG C00391; GO:0005955
- camR_ca1_A_PP2B: symbol species_52; initial 0; CHEBI:29108; KEGG C00391; GO:0005955
- camR_ca1_B_PP2B: symbol species_53; initial 0; CHEBI:29108; KEGG C00391; GO:0005955
- camR_ca1_C_PP2B: symbol species_54; initial 0; CHEBI:29108; KEGG C00391; GO:0005955
- camR_ca1_D_PP2B: symbol species_55; initial 0; CHEBI:29108; KEGG C00391; GO:0005955
- camR_ca2_AB_PP2B: symbol species_56; initial 0; CHEBI:29108; KEGG C00391; GO:0005955
- camR_ca2_AC_PP2B: symbol species_57; initial 0; CHEBI:29108; KEGG C00391; GO:0005955
- camR_ca2_AD_PP2B: symbol species_58; initial 0; CHEBI:29108; KEGG C00391; GO:0005955
- camR_ca2_BC_PP2B: symbol species_59; initial 0; CHEBI:29108; KEGG C00391; GO:0005955
- camR_ca2_BD_PP2B: symbol species_60; initial 0; CHEBI:29108; KEGG C00391; GO:0005955
- camR_ca2_CD_PP2B: symbol species_61; initial 0; CHEBI:29108; KEGG C00391; GO:0005955
- camR_ca3_ABC_PP2B: symbol species_62; initial 0; CHEBI:29108; KEGG C00391; GO:0005955
- camR_ca3_ABD_PP2B: symbol species_63; initial 0; CHEBI:29108; KEGG C00391; GO:0005955
- camR_ca3_ACD_PP2B: symbol species_64; initial 0; CHEBI:29108; KEGG C00391; GO:0005955
- camR_ca3_BCD_PP2B: symbol species_65; initial 0; CHEBI:29108; KEGG C00391; GO:0005955
- camR_ca4_ABCD_PP2B: symbol species_66; initial 0; Reactome REACT_3178; CHEBI:29108; KEGG C00391; GO:0005955

Reactions
1. Ca binding to camR site A (non-covalent binding): camR + ca => camR_ca1_A
   rate = compartment_0 * parameter_0 * species_0 * species_1
   GO:0005509
2. Ca binding to camR site B (non-covalent binding): camR + ca => camR_ca1_B
   rate = compartment_0 * parameter_0 * species_0 * species_1
   GO:0005509
3. Ca binding to camR site C (non-covalent binding): camR + ca => camR_ca1_C
   rate = compartment_0 * parameter_0 * species_0 * species_1
   GO:0005509
4. Ca binding to camR site D (non-covalent binding): camR + ca => camR_ca1_D
   rate = compartment_0 * parameter_0 * species_0 * species_1
   GO:0005509
5. Ca dissociating from camR_ca1_A site A (dissociation): camR_ca1_A => camR + ca
   rate = compartment_0 * parameter_1 * species_2
6. Ca dissociating from camR_ca1_B site B (dissociation): camR_ca1_B => camR + ca
   rate = compartment_0 * parameter_2 * species_3
7. Ca dissociating from camR_ca1_C site C (dissociation): camR_ca1_C => camR + ca
   rate = compartment_0 * parameter_3 * species_4
8. Ca dissociating from camR_ca1_D site D (dissociation): camR_ca1_D => camR + ca
   rate = compartment_0 * parameter_4 * species_5
9. Ca binding to camR_ca1_A site B (non-covalent binding): camR_ca1_A + ca => camR_ca2_AB
   rate = compartment_0 * parameter_0 * species_2 * species_1
10. Ca binding to camR_ca1_A site C (non-covalent binding): camR_ca1_A + ca => camR_ca2_AC
   rate = compartment_0 * parameter_0 * species_2 * species_1
11. Ca binding to camR_ca1_A site D (non-covalent binding): camR_ca1_A + ca => camR_ca2_AD
   rate = compartment_0 * parameter_0 * species_2 * species_1
12. Ca binding to camR_ca1_B site A (non-covalent binding): camR_ca1_B + ca => camR_ca2_AB
   rate = compartment_0 * parameter_0 * species_3 * species_1
13. Ca binding to camR_ca1_B site C (non-covalent binding): camR_ca1_B + ca => camR_ca2_BC
   rate = compartment_0 * parameter_0 * species_3 * species_1
14. Ca binding to camR_ca1_B site D (non-covalent binding): camR_ca1_B + ca => camR_ca2_BD
   rate = compartment_0 * parameter_0 * species_3 * species_1
15. Ca binding to camR_ca1_C site A (non-covalent binding): camR_ca1_C + ca => camR_ca2_AC
   rate = compartment_0 * parameter_0 * species_4 * species_1
16. Ca binding to camR_ca1_C site B (non-covalent binding): camR_ca1_C + ca => camR_ca2_BC
   rate = compartment_0 * parameter_0 * species_4 * species_1
17. Ca binding to camR_ca1_C site D (non-covalent binding): camR_ca1_C + ca => camR_ca2_CD
   rate = compartment_0 * parameter_0 * species_4 * species_1
18. Ca binding to camR_ca1_D site A (non-covalent binding): camR_ca1_D + ca => camR_ca2_AD
   rate = compartment_0 * parameter_0 * species_5 * species_1
19. Ca binding to camR_ca1_D site B (non-covalent binding): camR_ca1_D + ca => camR_ca2_BD
   rate = compartment_0 * parameter_0 * species_5 * species_1
20. Ca binding to camR_ca1_D site C (non-covalent binding): camR_ca1_D + ca => camR_ca2_CD
   rate = compartment_0 * parameter_0 * species_5 * species_1
21. Ca dissociating from camR_ca2_AB site B (dissociation): camR_ca2_AB => camR_ca1_A + ca
   rate = compartment_0 * parameter_2 * species_6
22. Ca dissociating from camR_ca2_AC site C (dissociation): camR_ca2_AC => camR_ca1_A + ca
   rate = compartment_0 * parameter_3 * species_7
23. Ca dissociating from camR_ca2_AD site D (dissociation): camR_ca2_AD => camR_ca1_A + ca
   rate = compartment_0 * parameter_4 * species_8
24. Ca dissociating from camR_ca2_AB site A (dissociation): camR_ca2_AB => camR_ca1_B + ca
   rate = compartment_0 * parameter_1 * species_6
25. Ca dissociating from camR_ca2_BC site C (dissociation): camR_ca2_BC => camR_ca1_B + ca
   rate = compartment_0 * parameter_3 * species_9
26. Ca dissociating from camR_ca2_BD site D (dissociation): camR_ca2_BD => camR_ca1_B + ca
   rate = compartment_0 * parameter_4 * species_10
27. Ca dissociating from camR_ca2_AC site A (dissociation): camR_ca2_AC => camR_ca1_C + ca
   rate = compartment_0 * parameter_1 * species_7
28. Ca dissociating from camR_ca2_BC site B (dissociation): camR_ca2_BC => camR_ca1_C + ca
   rate = compartment_0 * parameter_2 * species_9
29. Ca dissociating from camR_ca2_CD site D (dissociation): camR_ca2_CD => camR_ca1_C + ca
   rate = compartment_0 * parameter_4 * species_11
30. Ca dissociating from camR_ca2_AD site A (dissociation): camR_ca2_AD => camR_ca1_D + ca
   rate = compartment_0 * parameter_1 * species_8
31. Ca dissociating from camR_ca2_BD site B (dissociation): camR_ca2_BD => camR_ca1_D + ca
   rate = compartment_0 * parameter_2 * species_10
32. Ca dissociating from camR_ca2_CD site C (dissociation): camR_ca2_CD => camR_ca1_D + ca
   rate = compartment_0 * parameter_3 * species_11
33. Ca binding to camR_ca2_AB site C (non-covalent binding): camR_ca2_AB + ca => camR_ca3_ABC
   rate = compartment_0 * parameter_0 * species_6 * species_1
34. Ca binding to camR_ca2_AB site D (non-covalent binding): camR_ca2_AB + ca => camR_ca3_ABD
   rate = compartment_0 * parameter_0 * species_6 * species_1
35. Ca binding to camR_ca2_AC site B (non-covalent binding): camR_ca2_AC + ca => camR_ca3_ABC
   rate = compartment_0 * parameter_0 * species_7 * species_1
36. Ca binding to camR_ca2_AC site D (non-covalent binding): camR_ca2_AC + ca => camR_ca3_ACD
   rate = compartment_0 * parameter_0 * species_7 * species_1
37. Ca binding to camR_ca2_AD site B (non-covalent binding): camR_ca2_AD + ca => camR_ca3_ABD
   rate = compartment_0 * parameter_0 * species_8 * species_1
38. Ca binding to camR_ca2_AD site C (non-covalent binding): camR_ca2_AD + ca => camR_ca3_ACD
   rate = compartment_0 * parameter_0 * species_8 * species_1
39. Ca binding to camR_ca2_BC site A (non-covalent binding): camR_ca2_BC + ca => camR_ca3_ABC
   rate = compartment_0 * parameter_0 * species_9 * species_1
40. Ca binding to camR_ca2_BC site D (non-covalent binding): camR_ca2_BC + ca => camR_ca3_BCD
   rate = compartment_0 * parameter_0 * species_9 * species_1
41. Ca binding to camR_ca2_BD site A (non-covalent binding): camR_ca2_BD + ca => camR_ca3_ABD
   rate = compartment_0 * parameter_0 * species_10 * species_1
42. Ca binding to camR_ca2_BD site C (non-covalent binding): camR_ca2_BD + ca => camR_ca3_BCD
   rate = compartment_0 * parameter_0 * species_10 * species_1
43. Ca binding to camR_ca2_CD site A (non-covalent binding): camR_ca2_CD + ca => camR_ca3_ACD
   rate = compartment_0 * parameter_0 * species_11 * species_1
44. Ca binding to camR_ca2_CD site B (non-covalent binding): camR_ca2_CD + ca => camR_ca3_BCD
   rate = compartment_0 * parameter_0 * species_11 * species_1
45. Ca dissociating from camR_ca3_ABC site A (dissociation): camR_ca3_ABC => camR_ca2_BC + ca
   rate = compartment_0 * parameter_1 * species_12
46. Ca dissociating from camR_ca3_ABC site B (dissociation): camR_ca3_ABC => camR_ca2_AC + ca
   rate = compartment_0 * parameter_2 * species_12
47. Ca dissociating from camR_ca3_ABC site C (dissociation): camR_ca3_ABC => camR_ca2_AB + ca
   rate = compartment_0 * parameter_3 * species_12
48. Ca dissociating from camR_ca3_ABD site A (dissociation): camR_ca3_ABD => camR_ca2_BD + ca
   rate = compartment_0 * parameter_1 * species_13
49. Ca dissociating from camR_ca3_ABD site B (dissociation): camR_ca3_ABD => camR_ca2_AD + ca
   rate = compartment_0 * parameter_2 * species_13
50. Ca dissociating from camR_ca3_ABD site D (dissociation): camR_ca3_ABD => camR_ca2_AB + ca
   rate = compartment_0 * parameter_4 * species_13
51. Ca dissociating from camR_ca3_ACD site A (dissociation): camR_ca3_ACD => camR_ca2_CD + ca
   rate = compartment_0 * parameter_1 * species_14
52. Ca dissociating from camR_ca3_ACD site C (dissociation): camR_ca3_ACD => camR_ca2_AD + ca
   rate = compartment_0 * parameter_3 * species_14
53. Ca dissociating from camR_ca3_ACD site D (dissociation): camR_ca3_ACD => camR_ca2_AC + ca
   rate = compartment_0 * parameter_4 * species_14
54. Ca dissociating from camR_ca3_BCD site B (dissociation): camR_ca3_BCD => camR_ca2_CD + ca
   rate = compartment_0 * parameter_2 * species_15
55. Ca dissociating from camR_ca3_BCD site C (dissociation): camR_ca3_BCD => camR_ca2_BD + ca
   rate = compartment_0 * parameter_3 * species_15
56. Ca dissociating from camR_ca3_BCD site D (dissociation): camR_ca3_BCD => camR_ca2_BC + ca
   rate = compartment_0 * parameter_4 * species_15
57. Ca binding to camR_ca3_ABC site D (non-covalent binding): camR_ca3_ABC + ca => camR_ca4_ABCD
   rate = compartment_0 * parameter_0 * species_12 * species_1
58. Ca binding to camR_ca3_ABD site C (non-covalent binding): camR_ca3_ABD + ca => camR_ca4_ABCD
   rate = compartment_0 * parameter_0 * species_13 * species_1
59. Ca binding to camR_ca3_ACD site B (non-covalent binding): camR_ca3_ACD + ca => camR_ca4_ABCD
   rate = compartment_0 * parameter_0 * species_14 * species_1
60. Ca binding to camR_ca3_BCD site A (non-covalent binding): camR_ca3_BCD + ca => camR_ca4_ABCD
   rate = compartment_0 * parameter_0 * species_15 * species_1
61. Ca dissociating from camR_ca4_ABCD site D (dissociation): camR_ca4_ABCD => camR_ca3_ABC + ca
   rate = compartment_0 * parameter_4 * species_16
62. Ca dissociating from camR_ca4_ABCD site C (dissociation): camR_ca4_ABCD => camR_ca3_ABD + ca
   rate = compartment_0 * parameter_3 * species_16
63. Ca dissociating from camR_ca4_ABCD site B (dissociation): camR_ca4_ABCD => camR_ca3_ACD + ca
   rate = compartment_0 * parameter_2 * species_16
64. Ca dissociating from camR_ca4_ABCD site A (dissociation): camR_ca4_ABCD => camR_ca3_BCD + ca
   rate = compartment_0 * parameter_1 * species_16
65. Ca binding to camT site A (non-covalent binding): camT + ca => camT_ca1_A
   rate = compartment_0 * parameter_0 * species_17 * species_1
66. Ca binding to camT site B (non-covalent binding): camT + ca => camT_ca1_B
   rate = compartment_0 * parameter_0 * species_17 * species_1
67. Ca binding to camT site C (non-covalent binding): camT + ca => camT_ca1_C
   rate = compartment_0 * parameter_0 * species_17 * species_1
68. Ca binding to camT site D (non-covalent binding): camT + ca => camT_ca1_D
   rate = compartment_0 * parameter_0 * species_17 * species_1
69. Ca dissociating from camT_ca1_A site A (dissociation): camT_ca1_A => camT + ca
   rate = compartment_0 * parameter_5 * species_18
70. Ca dissociating from camT_ca1_B site B (dissociation): camT_ca1_B => camT + ca
   rate = compartment_0 * parameter_6 * species_19
71. Ca dissociating from camT_ca1_C site C (dissociation): camT_ca1_C => camT + ca
   rate = compartment_0 * parameter_7 * species_20
72. Ca dissociating from camT_ca1_D site D (dissociation): camT_ca1_D => camT + ca
   rate = compartment_0 * parameter_8 * species_21
73. Ca binding to camT_ca1_A site B (non-covalent binding): camT_ca1_A + ca => camT_ca2_AB
   rate = compartment_0 * parameter_0 * species_18 * species_1
74. Ca binding to camT_ca1_A site C (non-covalent binding): camT_ca1_A + ca => camT_ca2_AC
   rate = compartment_0 * parameter_0 * species_18 * species_1
75. Ca binding to camT_ca1_A site D (non-covalent binding): camT_ca1_A + ca => camT_ca2_AD
   rate = compartment_0 * parameter_0 * species_18 * species_1
76. Ca binding to camT_ca1_B site A (non-covalent binding): camT_ca1_B + ca => camT_ca2_AB
   rate = compartment_0 * parameter_0 * species_19 * species_1
77. Ca binding to camT_ca1_B site C (non-covalent binding): camT_ca1_B + ca => camT_ca2_BC
   rate = compartment_0 * parameter_0 * species_19 * species_1
78. Ca binding to camT_ca1_B site D (non-covalent binding): camT_ca1_B + ca => camT_ca2_BD
   rate = compartment_0 * parameter_0 * species_19 * species_1
79. Ca binding to camT_ca1_C site A (non-covalent binding): camT_ca1_C + ca => camT_ca2_AC
   rate = compartment_0 * parameter_0 * species_20 * species_1
80. Ca binding to camT_ca1_C site B (non-covalent binding): camT_ca1_C + ca => camT_ca2_BC
   rate = compartment_0 * parameter_0 * species_20 * species_1
81. Ca binding to camT_ca1_C site D (non-covalent binding): camT_ca1_C + ca => camT_ca2_CD
   rate = compartment_0 * parameter_0 * species_20 * species_1
82. Ca binding to camT_ca1_D site A (non-covalent binding): camT_ca1_D + ca => camT_ca2_AD
   rate = compartment_0 * parameter_0 * species_21 * species_1
83. Ca binding to camT_ca1_D site B (non-covalent binding): camT_ca1_D + ca => camT_ca2_BD
   rate = compartment_0 * parameter_0 * species_21 * species_1
84. Ca binding to camT_ca1_D site C (non-covalent binding): camT_ca1_D + ca => camT_ca2_CD
   rate = compartment_0 * parameter_0 * species_21 * species_1
85. Ca dissociating from camT_ca2_AB site A (dissociation): camT_ca2_AB => camT_ca1_B + ca
   rate = compartment_0 * parameter_5 * species_22
86. Ca dissociating from camT_ca2_AB site B (dissociation): camT_ca2_AB => camT_ca1_A + ca
   rate = compartment_0 * parameter_6 * species_22
87. Ca dissociating from camT_ca2_AC site A (dissociation): camT_ca2_AC => camT_ca1_C + ca
   rate = compartment_0 * parameter_5 * species_23
88. Ca dissociating from camT_ca2_AC site C (dissociation): camT_ca2_AC => camT_ca1_A + ca
   rate = compartment_0 * parameter_7 * species_23
89. Ca dissociating from camT_ca2_AD site A (dissociation): camT_ca2_AD => camT_ca1_D + ca
   rate = compartment_0 * parameter_5 * species_24
90. Ca dissociating from camT_ca2_AD site D (dissociation): camT_ca2_AD => camT_ca1_A + ca
   rate = compartment_0 * parameter_8 * species_24
91. Ca dissociating from camT_ca2_BC site B (dissociation): camT_ca2_BC => camT_ca1_C + ca
   rate = compartment_0 * parameter_6 * species_25
92. Ca dissociating from camT_ca2_BC site C (dissociation): camT_ca2_BC => camT_ca1_B + ca
   rate = compartment_0 * parameter_7 * species_25
93. Ca dissociating from camT_ca2_BD site B (dissociation): camT_ca2_BD => camT_ca1_D + ca
   rate = compartment_0 * parameter_6 * species_26
94. Ca dissociating from camT_ca2_BD site D (dissociation): camT_ca2_BD => camT_ca1_B + ca
   rate = compartment_0 * parameter_8 * species_26
95. Ca dissociating from camT_ca2_CD site C (dissociation): camT_ca2_CD => camT_ca1_D + ca
   rate = compartment_0 * parameter_7 * species_27
96. Ca dissociating from camT_ca2_CD site D (dissociation): camT_ca2_CD => camT_ca1_C + ca
   rate = compartment_0 * parameter_8 * species_27
97. Ca binding to camT_ca2_AB site C (non-covalent binding): camT_ca2_AB + ca => camT_ca3_ABC
   rate = compartment_0 * parameter_0 * species_22 * species_1
98. Ca binding to camT_ca2_AB site D (non-covalent binding): camT_ca2_AB + ca => camT_ca3_ABD
   rate = compartment_0 * parameter_0 * species_22 * species_1
99. Ca binding to camT_ca2_AC site B (non-covalent binding): camT_ca2_AC + ca => camT_ca3_ABC
   rate = compartment_0 * parameter_0 * species_23 * species_1
100. Ca binding to camT_ca2_AC site D (non-covalent binding): camT_ca2_AC + ca => camT_ca3_ACD
   rate = compartment_0 * parameter_0 * species_23 * species_1
101. Ca binding to camT_ca2_AD site B (non-covalent binding): camT_ca2_AD + ca => camT_ca3_ABD
   rate = compartment_0 * parameter_0 * species_24 * species_1
102. Ca binding to camT_ca2_AD site C (non-covalent binding): camT_ca2_AD + ca => camT_ca3_ACD
   rate = compartment_0 * parameter_0 * species_24 * species_1
103. Ca binding to camT_ca2_BC site A (non-covalent binding): camT_ca2_BC + ca => camT_ca3_ABC
   rate = compartment_0 * parameter_0 * species_25 * species_1
104. Ca binding to camT_ca2_BC site D (non-covalent binding): camT_ca2_BC + ca => camT_ca3_BCD
   rate = compartment_0 * parameter_0 * species_25 * species_1
105. Ca binding to camT_ca2_BD site A (non-covalent binding): camT_ca2_BD + ca => camT_ca3_ABD
   rate = compartment_0 * parameter_0 * species_26 * species_1
106. Ca binding to camT_ca2_BD site C (non-covalent binding): camT_ca2_BD + ca => camT_ca3_BCD
   rate = compartment_0 * parameter_0 * species_26 * species_1
107. Ca binding to camT_ca2_CD site A (non-covalent binding): camT_ca2_CD + ca => camT_ca3_ACD
   rate = compartment_0 * parameter_0 * species_27 * species_1
108. Ca binding to camT_ca2_CD site B (dissociation): camT_ca2_CD + ca => camT_ca3_BCD
   rate = compartment_0 * parameter_0 * species_27 * species_1
109. Ca dissociating from camT_ca3_ABC site B (dissociation): camT_ca3_ABC => camT_ca2_AC + ca
   rate = compartment_0 * parameter_6 * species_28
110. Ca dissociating from camT_ca3_ABC site A (dissociation): camT_ca3_ABC => camT_ca2_BC + ca
   rate = compartment_0 * parameter_5 * species_28
111. Ca dissociating from camT_ca3_ABD site D (dissociation): camT_ca3_ABD => camT_ca2_AB + ca
   rate = compartment_0 * parameter_8 * species_29
112. Ca dissociating from camT_ca3_ABD site B (dissociation): camT_ca3_ABD => camT_ca2_AD + ca
   rate = compartment_0 * parameter_6 * species_29
113. Ca dissociating from camT_ca3_ABD site A (dissociation): camT_ca3_ABD => camT_ca2_BD + ca
   rate = compartment_0 * parameter_5 * species_29
114. Ca dissociating from camT_ca3_ACD site D (dissociation): camT_ca3_ACD => camT_ca2_AC + ca
   rate = compartment_0 * parameter_8 * species_30
115. Ca dissociating from camT_ca3_ACD site C (dissociation): camT_ca3_ACD => camT_ca2_AD + ca
   rate = compartment_0 * parameter_7 * species_30
116. Ca dissociating from camT_ca3_ACD site A (dissociation): camT_ca3_ACD => camT_ca2_CD + ca
   rate = compartment_0 * parameter_5 * species_30
117. Ca dissociating from camT_ca3_BCD site D (dissociation): camT_ca3_BCD => camT_ca2_BC + ca
   rate = compartment_0 * parameter_8 * species_31
118. Ca dissociating from camT_ca3_BCD site C (dissociation): camT_ca3_BCD => camT_ca2_BD + ca
   rate = compartment_0 * parameter_7 * species_31
119. Ca dissociating from camT_ca3_BCD site B (dissociation): camT_ca3_BCD => camT_ca2_CD + ca
   rate = compartment_0 * parameter_6 * species_31
120. Ca binding to camT_ca3_ABC site D (non-covalent binding): camT_ca3_ABC + ca => camT_ca4_ABCD
   rate = compartment_0 * parameter_0 * species_28 * species_1